Relations of Homo sapiens OR56B1 in Comparative Toxicogenomics Database, through Pathway Commons
This database curates links between chemicals and genes. Its gene-to-gene pairs are inferred by rule, often only because both genes are linked to the same chemical, so the cited papers may not show a direct effect.

OR56B1 is affected by CGP 52608 [PMID 28238834]; Lactic Acid [PMID 30851411]; aflatoxin B1 [PMID 27153756]; all-trans-retinoic acid [PMID 33167477]; atrazine [PMID 22378314]; benzo[a]pyrene [PMID 27901495].
OR56B1 is in a complex with RORA.